EC 2.3.2.2: gamma-glutamyltransferase (BRENDA) (part 6 of 15)
Reaction: a (5-L-glutamyl)-peptide + an amino acid = a peptide + a 5-L-glutamyl amino acid
Specific activity in Rattus norvegicus: 540 µmol/min/mg (kidney) [Kimm 1986]; 181 µmol/min/mg (purified enzyme) [Taniguchi 1974]; 1.3 µmol/min/mg (partially purified from mammary gland) [Jaken 1979]; 1320 µmol/min/mg (purified enzyme from mammary carcinoma) [Jaken 1979]; 218 µmol/min/mg (partially purified enzyme from liver) [Ding 1981]; 398 µmol/min/mg (purified enzyme from biliary tract) [Ding 1981]; 630 µmol/min/mg (purified enzyme) [Takahashi 1982]; activity in subcellular fractions [Tarachand 1984]; 104.5 µmol/min/mg (purified enzyme) [Tarachand 1984]; 792 µmol/min/mg (purified enzyme) [Bernström 1982]; activities with diverse substrates [Allison 1985]; 738 µmol/min/mg (purified Triton X-100 solubilized kidney enzyme) [Tate 1985]; 810 µmol/min/mg (purified papain solubilized kidney enzyme) [Tate 1985]; 165 µmol/min/mg (purified enzyme) [Cook 1985]; activity during developmental stages in lung epithelial cells type I and II [Ingbar 1995]; activity in induced diabetic rats is higher than in control rats and higher in male than in female rats [Cornwell 2001]; 12 µmol/min/mg (measured in jejunal mucosa in DMBA-treated rats wiht tumor) [Kaufmann 2008]; 15 µmol/min/mg (measured in jejunal mucosa in normal rats) [Kaufmann 2008]; 16 µmol/min/mg (measured in jejunal mucosa in DMBA-treated rats without tumor) [Kaufmann 2008]; 18 µmol/min/mg (measured in jejunal mucosa after treatment with dietary glutamine in DMBA-treated rats with tumor) [Kaufmann 2008]; 20 µmol/min/mg (measured in jejunal mucosa after treatment with dietary glutamine in normal rats) [Kaufmann 2008]; 25 µmol/min/mg (measured in jejunal mucosa after treatment with dietary glutamine in DMBA-treated rats without tumor) [Kaufmann 2008]; 45 µmol/min/mg (measured in tumor tissue after treatment with dietary glutamine) [Kaufmann 2008]; 80 µmol/min/mg (measured in tumor tissue) [Kaufmann 2008]
Function in Rattus norvegicus: physiological function (gamma glutamyltranspeptidase is a key enzyme involved in mediating cisplatin nephrotoxicity, which potentially acts to cleave cisplatin-GSH conjugates to a toxic metabolite) [Wainford 2008]; physiological function (the gamma-glutamyl transpeptidase (GGT) is a cell surface enzyme that plays an essential central role in glutathione (GSH) homeostasis. Elevated serum GGT levels are a general marker of diseases affecting the liver) [Nishihara 2016]
Localisation in Rattus norvegicus: brush border (kidney) [Kimm 1986]; membrane [Taniguchi 1974, Jaken 1979, Ding 1980, Tarachand 1984, Bernström 1982, Cook 1985]; microsome [Taniguchi 1974]; brush border (jejunum, microvilli) [Tate 1985]; extracellular [Tate 1985, Shaw 1983a]; membrane (intrinsic membrane protein) [Tate 1985]; membrane (extrinsic to plasma membrane) [Shaw 1983a]; blood-brain-barrier-associated isozyme [Roux 1994]; extracellular (extrinsic to plasma membrane) [Ingbar 1995]; membrane (polarized, outer apical surface alveolar epithelium) [Ingbar 1995]; membrane (membrane-bound) [Dvorakova 1996]; cell surface [Nishihara 2016]
Source tissue in Rattus norvegicus: kidney [Kimm 1986, Frielle 1982, Tsuchida 1979, Horiuchi 1980, Sachdev 1983, Bernström 1982, Allison 1985, Tate 1985, Cook 1985, Tate 1977, Dvorakova 1996, Castonguay 2002, Castonguay 2003, Lherbet 2004a, Keillor 2004, Lherbet 2004b, Nishihara 2016]; hepatoma cell (primary and Yoshida ascites (AH 13)) [Tsuchida 1979]; liver (hyperplastic hepatic nodules, primary and Yoshida ascites (AH 13) hepatomas) [Tsuchida 1979]; hepatoma cell (azo dye-induced) [Taniguchi 1974]; liver [Taniguchi 1974, Ding 1980, Tate 1985, Shaw 1983a, Brouillet 1994, Nishihara 2016]; mammary carcinoma cell (transplantable, MT 13762) [Jaken 1979]; mammary gland [Jaken 1979]; bile duct (80-90% of activity) [Ding 1981]; liver (80-90% of activity in biliary tract, distribution in liver tissues) [Ding 1981]; pancreas [Takahashi 1982, Tate 1985, Shaw 1983a, Dvorakova 1996]; deciduoma cell [Tarachand 1984]; uterus [Tarachand 1984]; epididymis [Tate 1985]; intestine [Tate 1985, Shaw 1983a]; jejunum (outer space of epithelial membranes) [Tate 1985]; distribution [Tate 1985]; seminal plasma [Tate 1985]; spleen [Tate 1985, Dvorakova 1996]; duodenum [Shaw 1983a]; epithelium (proximal tubular) [Shaw 1983a]; kidney (luminal membrane of proximal tubules) [Shaw 1983a]; brain (microvessel of endothelial cells, immortalized cell line) [Roux 1994]; cell culture [Roux 1994, Ingbar 1995]; blood-brain-barrier-associated isozyme activity induces the cell to form three-dimensional structures in cell culture, inducible by angiogenic and astroglial factors, e.g. bFGF, formation is reduced by cAMP [Roux 1994]; epithelium (alveolar and bronchial, type I and type II cells) [Ingbar 1995]; lung (alveolar and ciliated bronchial epithelium) [Ingbar 1995]; lung fibroblast [Ingbar 1995]; brain [Dvorakova 1996]; liver (normal and induced enzyme activity, not expression level, by streptozotocin diabetes induced in rats) [Cornwell 2001]; brain (treatment with 1,2,3,4-tetrahydroisoquinolone affects the enzymatic activity of gamma-glutamyl transpeptidase in the dopaminergic structures of brain) [Lorenc-Koci 2005]; C6 glioma cell (upreglation of gamma-glutamyl transpeptidase is induced by suboptimal concentrations of the serum and modification of intracellular cAMP level by dibutyryl cAMP. Up-regulation of gamma-glutamyl transpeptidase can contribute to adaption of astrocytic cells to metabolic and/or oxidative perturbances occuring under various pathological conditions, including radiation- and drug-induced toxicity) [Mares 2005]
Source tissue in Rattus norvegicus: hippocampus (decrease in the hippocampal GGT decreases 2 h after the intravenous injection of 0.005 mg IL-1beta, increaes after 24 h and returns to control levels after 96 h. No significant changes in the hippocampal GGT activity are observed at 2 h and 24 h following the intracerebroventricular infusion of 50 ng IL-1beta) [Kaiser 2006]; colonic cancer cell line (gamma-glutamyltransferase is upregulated after oxidative stress through the Ras signal transduction pathway in rat colon carcinoma cells) [Pandur 2007]; breast cancer cell [Kaufmann 2008]; jejunal mucosa [Kaufmann 2008]; astrocyte [Nishihara 2016]; leukocyte [Nishihara 2016]; the enzyme is widely expressed on the apical surface of epithelial-cell lining ducts, most prominently in the proximal tubules of the kidney and liver biliary ducts, and is also expressed on leukocytes and astrocytes. Non-invasive, real-time detection of GGT activity in vivo, overview [Nishihara 2016]
Post-translational modification in Rattus norvegicus: glycoprotein (sialoglycoprotein) [Tsuchida 1979]; glycoprotein (post-translational multiple forms differing in sugar portion) [Tsuchida 1979]; glycoprotein (36% carbohydrate) [Taniguchi 1974]; glycoprotein (binding of concanavalin A) [Ding 1981, Tarachand 1984, Dvorakova 1996]; glycoprotein (both subunits are glycoproteins, structure) [Tate 1985]; glycoprotein (rich in carbohydrates) [Shaw 1983a]; glycoprotein [Tate 1977, Ingbar 1995]; glycoprotein (heterogenous, tissue-dependent glycosylation pattern) [Dvorakova 1996]; proteolytic modification (rat gammaGT is synthesized as a propeptide of 568 amino acids and is cleaved to yield a stable heterodimer with a large amphipathic subunit (379 amino acids) and a smaller hydrophilic subunit (189 amino acids). gammaGT propeptide cleavage occurs within the endoplasmic reticulum) [Kinlough 2005]
Subunits in Rattus norvegicus: dimer (1 * 50000 + 1 * 22000, kidney, SDS-PAGE) [Kimm 1986]; dimer (1 * 48000 + 1 * 20000, about, gel filtration of denatured and native enzyme) [Horiuchi 1980]; the active site resides on the small subunit [Horiuchi 1980, Sachdev 1983, Shaw 1983a]; the enzyme is composed of two non-identical catalytically active subunits [Horiuchi 1980]; small subunit MW: 20000 [Sachdev 1983]; dimer (1 * 43000 + 1 * 25000, SDS-PAGE) [Takahashi 1982]; dimer (1 * 45000 + 1 * 23000, SDS-PAGE) [Tarachand 1984]; dimer (1 * 51000 + 1 * 22000, Triton X-100 solubilized, SDS-PAGE) [Tate 1985]; dimer (1 * 46000 + 1 * 22000, papain solubilized, SDS-PAGE) [Tate 1985]; dimer [Tate 1977]
Molecular weight in Rattus norvegicus: 22000 Da (1 * 50000 + 1 * 22000, kidney, SDS-PAGE) [Kimm 1986]; 50000 Da (1 * 50000 + 1 * 22000, kidney, SDS-PAGE) [Kimm 1986]; amino acid composition [Taniguchi 1974, Jaken 1979, Takahashi 1982, Tate 1977]; 113000 Da (analytical ultracentrifugation) [Taniguchi 1974]; 20000 Da (1 * 48000 + 1 * 20000, about, gel filtration of denatured and native enzyme) [Horiuchi 1980]; 48000 Da (1 * 48000 + 1 * 20000, about, gel filtration of denatured and native enzyme) [Horiuchi 1980]; 68000 Da (gel filtration) [Horiuchi 1980, Takahashi 1982]; in the presence of Triton X-100: molecular aggregation [Ding 1981]; 250000 Da (gel filtration in the presence of Triton X-100) [Ding 1981]; 25000 Da (1 * 43000 + 1 * 25000, SDS-PAGE) [Takahashi 1982]; 43000 Da (1 * 43000 + 1 * 25000, SDS-PAGE) [Takahashi 1982]; 23000 Da (1 * 45000 + 1 * 23000, SDS-PAGE) [Tarachand 1984]; 45000 Da (1 * 45000 + 1 * 23000, SDS-PAGE) [Tarachand 1984]; 70000 Da (gel filtration) [Tarachand 1984]; 22000 Da (1 * 51000 + 1 * 22000, Triton X-100 solubilized, SDS-PAGE) [Tate 1985]; 22000 Da (1 * 46000 + 1 * 22000, papain solubilized, SDS-PAGE) [Tate 1985]; 46000 Da (1 * 46000 + 1 * 22000, papain solubilized, SDS-PAGE) [Tate 1985]; 51000 Da (1 * 51000 + 1 * 22000, Triton X-100 solubilized, SDS-PAGE) [Tate 1985]
pH optimum in Rattus norvegicus: pI: 3.0 [Taniguchi 1974]; 8.8-9 [Taniguchi 1974]; 8.5 (assay at) [Horiuchi 1980]; 8 [Takahashi 1982]; 8.2 [Tarachand 1984]; 8 (assay at) [Allison 1985, Kaufmann 2008]; 12 isozymes with pI-values ranging from 5 to 8 [Tate 1985]; 7.4 (assay at) [Nishihara 2016]
pH range in Rattus norvegicus: 8.1-9.6 (about 70% of maximal activity at pH 8.1, about 75% of maximal activity at pH 9.6) [Taniguchi 1974]
Temperature optimum in Rattus norvegicus: 37 °C (assay at) [Taniguchi 1974, Horiuchi 1980, Ding 1981, Sachdev 1983, Takahashi 1982, Tarachand 1984, Bernström 1982, Allison 1985, Cook 1985, Tate 1977]; 30 °C (assay at) [Nishihara 2016]
Thermal stability in Rattus norvegicus: 58 °C (12 min) [Taniguchi 1974]; 58 °C (in the presence of glutathione, 0.02 M, at least 60 min stable) [Taniguchi 1974]; 58 °C (20% of initial activity retained after 60 min) [Taniguchi 1974]; 58 °C (t1/2: 5 min) [Tarachand 1984]
Storage in Rattus norvegicus: -22°C, at least 3 months [Taniguchi 1974]; -70°C, at least 30 days without loss of activity [Tarachand 1984]
Cloning in Rattus norvegicus: cloning of liver specific isoform III from fetal mRNA, screening of rat genetic library, single copy gene, DNA, including enhancer and promotor, sequence determination, plasmid construction and expression in Escherichia coli, transient enzyme expression in hepatoma cell lines, dependent on differentiation state of the cells [Brouillet 1994]; expression in CHO cells [Kinlough 2005]
Purification in Rattus norvegicus: from hyperplastic hepatic nodules, Yoshida ascites hepatoma, primary hepatoma, kidney [Tsuchida 1979]; solubilized by deoxycholate [Taniguchi 1974]; from carcinoma and partially from normal mammary gland [Jaken 1979]; Triton X-100 [Jaken 1979, Tarachand 1984, Bernström 1982, Dvorakova 1996]; Lubrol WX/deoxycholate [Ding 1980]; partial from liver, highly from biliary tract [Ding 1981]; papain [Tarachand 1984, Bernström 1982]; solubilized with either detergents or proteinases [Tate 1985]; partial [Dvorakova 1996]; from normal and diabetic rat liver [Cornwell 2001]
Renaturation in Rattus norvegicus: renaturation as catalytically active enzyme after inactivation with 6-diazo-5-oxo-L-norleucine, requires glutathione or S-methyl derivative as a substrate ligand, circular dichroic spectra [Horiuchi 1980]
Application in Rattus norvegicus: medicine (bioconversion of cytotoxic and mutagenic agents to inactive 5-L-glutamyl-derivatives) [Keren 1998]; pharmacology (bile extracts from diclofenac-dosed rats at 200 mg/kg, show the presence of the gamma-GT-mediated diclofenac-S-acyl-glutathione degradation product diclofenac-N-acyl-cysteinylglycine, where a total of 8 microg is excreted 6 h postadministration. When diclofenac-S-acyl-glutathione is incubated with gamma-GT, the GSH adduct is degraded in a linear time-dependent fashion) [Grillo 2008]; pharmacology (the administration of a single intraperitoneal dose of potassium dichromate decreases the activity of gamma-glutamyl transpeptidase and alanine aminopeptidase. Utility of gamma-GT and AAP activities as biomarkers in the evaluation of the Cr-induced nephrotoxicity) [Becerra-Torres 2009]; pharmacology (cisplatin administration significantly elevates blood urea nitrogen and serum creatinine in male rats day 5 post-treatment. Inhibition of gamma glutamyltranspeptidase prevents cisplatin nephrotoxicity, but not cellular toxicity in rat proximal tubular cultures) [Wainford 2008]; diagnostics (direct detection of GGT activity can provide critical information for the diagnosis of several pathologies. Elevated serum GGT levels are a general marker of diseases affecting the liver) [Nishihara 2016]; medicine (direct detection of GGT activity can provide critical information for the diagnosis of several pathologies. GGT may serve as a tumor biomarker and its presence on the cell surface is particularly attractive for imaging applications) [Nishihara 2016]
Names used in Rattus norvegicus: GGT [Dvorakova 1996, Keren 1998, Lherbet 2004b, Pandur 2007, Nishihara 2016]; gamma-glutamyl transpeptidase [Lherbet 2004b, Mares 2005, Nishihara 2016]; gamma-glutamyltranspeptidase [Kaufmann 2008]

Protein in Bacillus licheniformis: ggt (Q65KZ6) (ATCC 27811) [Lin 2006]; studied in [Lin 2008, Lyu 2009, Tiwary 2010, Lee 2018, Saini 2021]; ggt (Q65KZ6) [Chang 2010, Lee 2017]; A9YTT0 [Bindal 2017, Bindal 2016]; A0A415J2H1 [Chi 2017, Chi 2019]; Q62WE3 [Lin 2016]
Natural substrates and products in Bacillus licheniformis: a (5-L-glutamyl)-peptide + an amino acid -> a peptide + a 5-L-glutamyl amino acid [Bindal 2017, Chi 2017, Chi 2019, Lee 2018, Lin 2016, Bindal 2016, Lee 2017]
Substrates and products in Bacillus licheniformis: 5-L-glutamyl-4-nitroanilide + ethylamine -> N-ethyl-L-glutamine + 4-nitroaniline [Lin 2006]; D-Gln + ethylamine -> ? (1.3% of the activity with 5-L-glutamyl-4-nitroanilide) [Lin 2006]; gamma-Glu-L-Tyr + ethylamine -> ? (5.2% of the activity with 5-L-glutamyl-4-nitroanilide) [Lin 2006]; gamma-Glu-Leu + ethylamine -> ? (3.4% of the activity with 5-L-glutamyl-4-nitroanilide) [Lin 2006]; GSH + ethylamine -> ? (56.7% of the activity with 5-L-glutamyl-4-nitroanilide) [Lin 2006]; GSSG + ethylamine -> ? (10.6% of the activity with 5-L-glutamyl-4-nitroanilide) [Lin 2006]; L-Gln + ethylamine -> ? (18.8% of the activity with 5-L-glutamyl-4-nitroanilide) [Lin 2006]; L-Glu-gamma-3-carboxy-4-hydroxy-anilide + ethylamine -> ? (3.9% of the activity with 5-L-glutamyl-4-nitroanilide) [Lin 2006]; L-Glu-gamma-monohydroxamate + ethylamine -> ? (0.5% of the activity with 5-L-glutamyl-4-nitroanilide) [Lin 2006]; L-Glu-gamma-monomethyl ester + ethylamine -> ? (1.9% of the activity with 5-L-glutamyl-4-nitroanilide) [Lin 2006]; L-Glu-gamma-monomethyl ester + ethylamine -> ? (4.3% of the activity with 5-L-glutamyl-4-nitroanilide) [Lin 2006]; S-methyl-glutathione + ethylamine -> ? (1.8% of the activity with 5-L-glutamyl-4-nitroanilide) [Lin 2006]; 5-L-glutamyl-4-nitroanilide + Gly-Gly -> 4-nitroaniline + 5-L-glutamyl-Gly-Gly [Lin 2008, Lyu 2009]; 5-L-glutamyl-4-nitroanilide + glycylglycine -> 5-L-glutamyl-glycylglycine + 4-nitroaniline [Tiwary 2010, Chang 2010]; 5-L-glutamyl-2-naphthylamide + glycylglycine -> 5-L-glutamyl-glycylglycine + 2-naphthylamine [Chang 2010]; the enzyme must undergo autocatalytic processing before it has enzymatic activity [Chang 2010]; L-gamma-glutamyl-4-nitroanilide + glycylglycine -> 4-nitroaniline + 5-L-glutamyl-glycylglycine [Bindal 2017, Lin 2016]; L-glutamine + ethylamine -> NH3 + gamma-glutamylethylamine (formation of gamma-glutamylethylamine (L-theanine)) [Bindal 2017]; GGT is known to catalyze three types of reactions: (a) transpeptidation- when the acceptor is an NH2- group containing compound to which GGT can transfer the gamma-glutamyl moiety, (b) hydrolysis- when gamma-glutamyl moiety is transferred to a water molecule and glutamic acid is released as a product and (c) auto-transpeptidation- when the free NH2- group of a donor acts as an acceptor itself. Amino acid acceptor substrate specificity, overview [Bindal 2017]; L-gamma-glutamyl-4-nitroanilide + L-phenylalanine -> 4-nitroaniline + 5-L-glutamyl-L-phenylalanine (the synthetic substrate L-gamma-Glu-4-nitroanilide is used as a gamma-glutamyl donor, biocatalytic synthesis of gamma-Glu-Phe, reaction via formation of a gamma-glutamyl-enzyme intermediate. The intermediate can then react with water to release glutamate in a hydrolysis reaction or with amino acids or peptides to produce other gamma-glutamyl compounds in a transpeptidation reaction. Product analysis by thin layer chromatography) [Chi 2017]
Substrates and products in Bacillus licheniformis: L-gamma-glutamyl-4-nitroanilide + L-phenylalanine -> 4-nitroaniline + 5-L-glutamyl-L-phenylalanine [Chi 2019, Bindal 2016, Lee 2017]; the recombinantly expressed BlGGT confers the ability to catalyze the synthesis of gamma-L-glutamyl-S-allyl-L-cysteine, gamma-glutamyl-L-phenylalanine, and gamma-glutamyl-L-leucine. The transpeptidation activity of recombinant enzyme BlGGT and mutants N450D and N450Q is assayed in triplicate with L-gamma-glutamyl-4-nitroanilide and Gly-Gly as the substrates. Preparative biocatalytic synthesis of L-theanine from a reaction mixture of L-Gln, ethanolamine, and borate buffer, pH 10.5, 37°C. Use of L-theanine as one kind of gamma-glutamyl donor for the transpeptidation action by the enzyme. The L-theanine production by wild-type BlGGT, mutant N450D, and mutant N450Q at pH 10.5 results in the individual yields of 56, 88, and 61%, respectively [Chi 2019]; (gamma-L-glutamyl)-4-nitroanilide + glycylglycine -> 4-nitroaniline + gamma-glutamylglycylglycine (the transpeptidase activity of BlGGT towards the acceptor substrate is evaluated using the chromophoric substrate, L-gamma-Glu-p-NA, as a gamma-glutamyl donor, quantitative measurement of release of 4-nitroaniline) [Lee 2018]; L-glutamine + L-leucine -> gamma-glutamyl-L-leucine + NH3 (optimum conditions for a biocatalytic synthesis of gamma-Glu-Leu are determined to be 200 mM glutamine, 200 mM leucine, 50 mM Tris-HCl, pH 9.0, and enzyme BlGGT at a working concentration of 2.0 U/ml. Upon a 5-h incubation of the reaction mixture at 50°C, the product yield reaches approximately 52%. The preparative synthesis of gamma-Glu-Leu by BlGGT is done under optimal conditions at millimolar scale level) [Lee 2018]; mass spectrometric and NMR analysis of reaction products [Lee 2018]; a (5-L-glutamyl)-peptide + an amino acid -> a peptide + a 5-L-glutamyl amino acid (the binding of L-glutamate occurs in a concave site lined by residues Arg109,Thr399, Glu438, Asp441, Ser460, Ser461, Gly481, and Gly482) [Lin 2016]; L-gamma-glutamyl-4-nitroanilide + ethylamine -> 4-nitroaniline + 5-L-glutamyl-ethylamine [Bindal 2016]; L-gamma-glutamyl-4-nitroanilide + glycine -> 4-nitroaniline + 5-L-glutamyl-glycine [Bindal 2016]; L-gamma-glutamyl-4-nitroanilide + glycylglycine -> 4-nitroaniline + 5-L-glutamyl-glycylglycine (best substrate) [Bindal 2016, Lee 2017]; L-gamma-glutamyl-4-nitroanilide + L-alanine -> 4-nitroaniline + 5-L-glutamyl-L-alanine [Bindal 2016]; L-gamma-glutamyl-4-nitroanilide + L-arginine -> 4-nitroaniline + 5-L-glutamyl-L-arginine [Bindal 2016, Lee 2017]
Substrates and products in Bacillus licheniformis: L-gamma-glutamyl-4-nitroanilide + L-asparagine -> 4-nitroaniline + 5-L-glutamyl-L-asparagine [Bindal 2016, Lee 2017]; L-gamma-glutamyl-4-nitroanilide + L-aspartate -> 4-nitroaniline + 5-L-glutamyl-L-aspartate (low activity) [Bindal 2016]; L-gamma-glutamyl-4-nitroanilide + L-glutamate -> 4-nitroaniline + 5-L-glutamyl-L-glutamate (low activity) [Bindal 2016]; L-gamma-glutamyl-4-nitroanilide + L-glutamine -> 4-nitroaniline + 5-L-glutamyl-L-glutamine [Bindal 2016]; L-gamma-glutamyl-4-nitroanilide + L-histidine -> 4-nitroaniline + 5-L-glutamyl-L-histidine [Bindal 2016, Lee 2017]; L-gamma-glutamyl-4-nitroanilide + L-isoleucine -> 4-nitroaniline + 5-L-glutamyl-L-isoleucine [Bindal 2016, Lee 2017]; L-gamma-glutamyl-4-nitroanilide + L-leucine -> 4-nitroaniline + 5-L-glutamyl-L-leucine [Bindal 2016, Lee 2017]; L-gamma-glutamyl-4-nitroanilide + L-lysine -> 4-nitroaniline + 5-L-glutamyl-L-lysine [Bindal 2016, Lee 2017]; L-gamma-glutamyl-4-nitroanilide + L-methionine -> 4-nitroaniline + 5-L-glutamyl-L-methionine [Bindal 2016, Lee 2017]; L-gamma-glutamyl-4-nitroanilide + L-serine -> 4-nitroaniline + 5-L-glutamyl-L-serine [Bindal 2016]; L-gamma-glutamyl-4-nitroanilide + L-threonine -> 4-nitroaniline + 5-L-glutamyl-L-threonine [Bindal 2016, Lee 2017]; L-gamma-glutamyl-4-nitroanilide + L-tryptophan -> 4-nitroaniline + 5-L-glutamyl-L-tryptophan [Bindal 2016, Lee 2017]; L-gamma-glutamyl-4-nitroanilide + L-valine -> 4-nitroaniline + 5-L-glutamyl-L-valine [Bindal 2016, Lee 2017]; both free and immobilized enzymes specifically convert glutamine to glutamic acid in a mixture of amino acids [Bindal 2016]; L-gamma-glutamyl-4-nitroanilide + L-proline -> 4-nitroaniline + 5-L-glutamyl-L-proline (very low activity) [Lee 2017]; substrate specificity for gamma-glutamyl acceptors with L-gamma-glutamyl-4-nitroanilide as gamma-glutamyl donor, overview. No activity with glycine [Lee 2017]
Metals and ions in Bacillus licheniformis: K+ (200 mM, 1.7fold increase in activity) [Lin 2006]; Mg2+ (100 mM, 2fold increase in activity) [Lin 2006]; Na+ (100 mM, 1.6fold increase in activity) [Lin 2006]; Ca2+ (activates the immobilized enzyme by about 20% at 5 mM) [Bindal 2016]; Cu2+ (activates the immobilized enzyme by about 20% at 5 mM) [Bindal 2016]; Mg2+ (activates the free enzyme by about 5% at 5 mM) [Bindal 2016]; Mn2+ has no effect on the immobilized enzyme at 5 mM [Bindal 2016]
Activators (+) in Bacillus licheniformis: Subtilisin (subtilisin enhances transpeptidase activity of the 30000 Da and 67000 Da enzyme forms by nearly 1.5 and 2fold, respectively) [Tiwary 2010]
Inhibitors (-) in Bacillus licheniformis: Ca2+ (1 mM, 22% inhibition) [Lin 2006]; Hg2+ (1 mM 15% inhibition) [Lin 2006]; Ni2+ (1 mM, 30% inhibition) [Lin 2006]; Pb2+ (1 mM, 68% inhibition) [Lin 2006]; Zn2+ (1 mM 24% inhibition) [Lin 2006]; NaCl [Bindal 2017]; 1,10-phenanthroline (slight inhibition of free and immobilized enzyme) [Bindal 2016]; 2-mercaptoethanol (slight inhibition of free and immobilized enzyme) [Bindal 2016]; 6-diazo-5-oxo-L-norleucine (i.e. DON) [Bindal 2016]; azaserine (complete inhibition of the free enzyme) [Bindal 2016]; Bromoacetic acid (slight inhibition of free enzyme) [Bindal 2016]; Ca2+ (inhibits the free enzyme by about 50% at 5 mM) [Bindal 2016]; Cd2+ (inhibits the free enzyme by about 75% and the immobilized enzyme by about 20% at 5 mM) [Bindal 2016]; Co2+ (inhibits the free enzyme by about 70% and the immobilized enzyme by about 15% at 5 mM) [Bindal 2016]; Cu2+ (inhibits the free enzyme by about 50% at 5 mM) [Bindal 2016]; DTT (slight inhibition of free and immobilized enzyme) [Bindal 2016]; EDTA [Bindal 2016]; EGTA [Bindal 2016]; iodoacetamide [Bindal 2016]; iodoacetic acid (slight inhibition of free and immobilized enzyme) [Bindal 2016]; Mg2+ (inhibits the free enzyme by about 15% at 5 mM) [Bindal 2016]; Mn2+ (inhibits the free enzyme by about 50% at 5 mM) [Bindal 2016]; immobilized enzyme CMS-GGT is 10-20% less susceptibile to inhibition by PMSF, N-bromosuccinamide and GGT specific inhibitors azaserine and 6-diazo-5-oxo-L-norleucine as compared to free enzyme [Bindal 2016]; N-bromosuccinamide [Bindal 2016]; NaCl (about 45% inhibition of the free enzyme at 2-18% w/v NaCl, about 20% inhibition of the immobilized enzyme) [Bindal 2016]; NaN3 (slight inhibition of free and immobilized enzyme) [Bindal 2016]; Ni2+ (inhibits the free enzyme by about 25% and the immobilized enzyme by about 20% at 5 mM) [Bindal 2016]; Pb2+ (inhibits the free enzyme by about 65% and the immobilized enzyme by about 25% at 5 mM) [Bindal 2016]; PMSF [Bindal 2016]; Zn2+ (inhibits the free enzyme by about 85% and the immobilized enzyme by about 5% at 5 mM) [Bindal 2016]

References:
[Kimm 1986] Kimm, S.W.; Kim, E.G.; Park, S.C. Partial purification and characterization of gamma-glutamyl transpeptidase from rat kidney (1986), Korean J. Biochem., 18, 135-143.
[Frielle 1982] Frielle, T.; Curthoys, N.P. Characterization of the amphipathic structure of gamma-glutamyltranspeptidase F13 (1982), Biophys. J., 37, 193-195.
[Tsuchida 1979] Tsuchida, S.; Hoshino, K.; Sato, T.; Ito, N. Purification of gamma-glutamyltransferases from rat hepatomas and hyperplastic hepatic nodules, and comparison with the enzyme from rat kidney (1979), Cancer Res., 39, 4200-4205.
[Taniguchi 1974] Taniguchi, N. Purification and some properties of gamma-glutamyl transpeptidase from azo dye-induced hepatoma (1974), J. Biochem., 75, 473-480.
[Jaken 1979] Jaken, S.; Mason, M. Purification and comparison of several catalytic parameters of the gamma-glutamyltranspeptidase of rat mammary adenocarcinoma (13762) and of normal rat mammary gland (1979), Biochim. Biophys. Acta, 568, 331-338.
[Ding 1980] Ding, J.L.; Smith, G.D.; Peters, T.J. The purification of gamma-glutamyltransferase from normal rat liver (1980), Biochem. Soc. Trans., 8, 77.
[Horiuchi 1980] Horiuchi, S.; Inoue, M.; Morino, Y. Latent active site in rat-kidney gamma-glutamyl transpeptidase. The refolding process of the large subunit and characterization of the renatured enzyme (1980), Eur. J. Biochem., 105, 93-102.
[Ding 1981] Ding, J.L.; Smith, G.D.; Peters, T.J. Purification and properties of gamma-glutamyl transferase from normal rat liver (1981), Biochim. Biophys. Acta, 657, 334-343.
[Sachdev 1983] Sachdev, G.P.; Leahy, D.S.; Chace, K.V. Phenobarbital and related compounds as novel inhibitors of gamma-glutamyltranspeptidase (1983), Biochim. Biophys. Acta, 749, 125-129.
[Takahashi 1982] Takahashi, S.; Steinman, H.M.; Ball, D. Purification and characterization of gamma-glutamyltransferase from rat pancreas (1982), Biochim. Biophys. Acta, 707, 66-73.
[Tarachand 1984] Tarachand, U. Purification and properties of gamma-glutamyl transpeptidase from rat deciduoma (1984), J. Appl. Biochem., 6, 278-288.
[Bernström 1982] Bernström, K.; Orning, L.; Hammarström, S. gamma-Glutamyl transpeptidase, a leukotriene metabolizing enzyme (1982), Methods Enzymol., 86, 38-45.
[Allison 1985] Allison, D. gamma-Glutamyl transpeptidase: kinetics and mechanism (1985), Methods Enzymol., 113, 419-437.
[Tate 1985] Tate, S.S.; Meister, A. gamma-Glutamyl transpeptidase from kidney (1985), Methods Enzymol., 113, 400-419.
[Shaw 1983a] Shaw, L.M. gamma-Glutamyltransferase. (gamma-Glutamyl)-peptide:amino acid gamma-glutamyltransferase, EC 2.3.2.2. 1. General (1983), Methods Enzym. Anal. , 3rd Ed. (Bergmeyer, H. U. , ed. ), 3, 349-352.
[Cook 1985] Cook, N.D.; Peters, T.J. Purification of gamma-glutamyltransferase by phenyl boronate affinity chromatography. Studies on the acceptor specificity of transpeptidation by rat kidney gamma-glutamyltransferase (1985), Biochim. Biophys. Acta, 828, 205-212.
[Tate 1977] Tate, S.S.; Ross, M.E. Human kidney gamma-glutamyl transpeptidase. Catalytic properties, subunit structure, and localization of the gamma-glutamyl binding site on the light subunit (1977), J. Biol. Chem., 252, 6042-6045.
[Brouillet 1994] Brouillet, A.; Darbouy, M.; Okamoto, T.; Chobert, M.N.; Lahuna, O.; Garlatti, M.; Goodspeed, D.; Laperche, Y. Functional characterization of the rat g-glutamyl transpeptidase promoter that is expressed and regulated in the liver and hepatoma cells (1994), J. Biol. Chem., 269, 14878-14884.
[Roux 1994] Roux, F.; Durieu-Trautmann, O.; Chaverot, N.; Claire, M.; Mailly, P.; Bourre, J.M.; Strosberg, A.D.; Couraud, P.O. Regulation of gamma-glutamyl transpeptidase and alkaline phosphatase activities in immortalized rat brain microvessel endothelial cells (1994), J. Cell. Physiol., 159, 101-113.
[Ingbar 1995] Ingbar, D.H.; Hepler, K.; Dowin, R.; Jacobsen, E.; Dunitz, J.M.; Nici, L.; Jamieson, J.D. gamma-Glutamyl transpeptidase is a polarized alveolar epithelial membrane protein (1995), Am. J. Physiol., 269, L261-L271.
[Dvorakova 1996] Dvorakova, L.; Krusek, J.; Stastny, F.; Lisy, V. Relationship between kinetic properties of gamma-glutamyl transpeptidase and the structure of its saccharide moiety (1996), Biochim. Biophys. Acta, 1292, 163-167.
[Keren 1998] Keren, R.; Stark, A.A. gamma-Glutamyl transpeptidase-dependent mutagenicity and cytotoxicity of gamma-glutamyl derivatives: a model for biochemical targeting of chemotherapeutic agents (1998), Environ. Mol. Mutagen., 32, 377-386.
[Cornwell 2001] Cornwell, P.D.; Watkins, J.B. Changes in the kinetic parameters of hepatic gamma-glutamyltransferase from streptozotocin-induced diabetic rats (2001), Biochim. Biophys. Acta, 1545, 184-191.
[Castonguay 2002] Castonguay, R.; Lherbet, C.; Keillor, J.W. Mapping of the active site of rat kidney gamma-glutamyl transpeptidase using activated esters and their amide derivatives (2002), Bioorg. Med. Chem., 10, 4185-4191.
[Castonguay 2003] Castonguay, R.; Lherbet, C.; Keillor, J.W. Kinetic studies of rat kidney gamma-glutamyltranspeptidase deacylation reveal a general base-catalyzed mechanism (2003), Biochemistry, 42, 11504-11513.
[Lherbet 2004a] Lherbet, C.; Gravel, C.; Keillor, J.W. Synthesis of S-alkyl L-homocysteine analogues of glutathione and their kinetic studies with gamma-glutamyl transpeptidase (2004), Bioorg. Med. Chem. Lett., 14, 3451-3455.
[Keillor 2004] Keillor, J.W.; Menard, A.; Castonguay, R.; Lherbet, C.; Rivard, C. Pre-steady-state kinetic studies of rat kidney gamma-glutamyl transpeptidase confirm its ping-pong mechanism (2004), J. Phys. Org. Chem., 17, 529-536.
[Lherbet 2004b] Lherbet, C.; Keillor, J.W. Probing the stereochemistry of the active site of gamma-glutamyl transpeptidase using sulfur derivatives of L-glutamic acid (2004), Org. Biomol. Chem., 2, 238-245.
[Lin 2006] Lin, L.L.; Chou, P.R.; Hua, Y.W.; Hsu, W.H. Overexpression, one-step purification, and biochemical characterization of a recombinant gamma-glutamyltranspeptidase from Bacillus licheniformis (2006), Appl. Microbiol. Biotechnol., 73, 103-112.
[Lorenc-Koci 2005] Lorenc-Koci, E.; Sokolowska, M.; Kwiecien, I.; Wlodek, L. Treatment with 1,2,3,4-tetrahydroisoquinolone affects the levels of nitric oxide, S-nitrosothiols, glutathione and the enzymatic activity of gamma-glutamyl transpeptidase in the dopaminergic structures of rat brain (2005), Brain Res., 1049, 133-146.
[Mares 2005] Mares, V.; Malik, R.; Lisa, V.; Sedo, A. Up-regulation of gamma-glutamyl transpeptidase (GGT) activity in growth perturbed C6 astrocytes (2005), Brain Res. Mol. Brain Res., 136, 75-80.
[Kinlough 2005] Kinlough, C.L.; Poland, P.A.; Bruns, J.B.; Hughey, R.P. gamma-Glutamyltranspeptidase: disulfide bridges, propeptide cleavage, and activation in the endoplasmic reticulum (2005), Methods Enzymol., 401, 426-449.
[Kaiser 2006] Kaiser, M.; Mares, V.; Stastny, F.; Bubenikova-Valesova, V.; Lisa, V.; Suchomel, P.; Balcar, V.J. The influence of interleukin-1beta on gamma-glutamyl transpepidase activity in rat hippocampus (2006), Physiol. Res., 55, 461-465.
[Pandur 2007] Pandur, S.; Pankiv, S.; Johannessen, M.; Moens, U.; Huseby, N.E. Gamma-glutamyltransferase is upregulated after oxidative stress through the Ras signal transduction pathway in rat colon carcinoma cells (2007), Free Radic. Res., 41, 1376-1384.
[Kaufmann 2008] Kaufmann, Y.; Todorova, V.K.; Luo, S.; Klimberg, V.S. Glutamine affects glutathione recycling enzymes in a DMBA-induced breast cancer model (2008), Nutr. Cancer, 60, 518-525.
[Grillo 2008] Grillo, M.P.; Hua, F.; March, K.L.; Benet, L.Z.; Knutson, C.G.; Ware, J.A. Gamma-glutamyltranspeptidase-mediated degradation of diclofenac-S-acyl-glutathione in vitro and in vivo in rat (2008), Chem. Res. Toxicol., 21, 1933-1938.
[Lin 2008] Lin, L.L.; Yang, L.Y.; Hu, H.Y.; Lo, H.F. Influence of N-terminal truncations on the functional expression of Bacillus licheniformis gamma-glutamyltranspeptidase in recombinant Escherichia coli (2008), Curr. Microbiol., 57, 603-608.
[Lyu 2009] Lyu, R.C.; Hu, H.Y.; Kuo, L.Y.; Lo, H.F.; Ong, P.L.; Chang, H.P.; Lin, L.L. Role of the conserved Thr399 and Thr417 residues of Bacillus licheniformis gamma-Glutamyltranspeptidase as evaluated by mutational analysis (2009), Curr. Microbiol., 59, 101-106.
[Becerra-Torres 2009] Becerra-Torres, S.L.; Rodriguez-Vazquez, M.L.; Medina-Ramirez, I.E.; Jaramillo-Juarez, F. Potassium dichromate-induced changes on urinary-specific activities of gamma-glutamyl transpeptidase and alanine aminopeptidase enzymes (2009), Drug Chem. Toxicol., 32, 21-25.
[Wainford 2008] Wainford, R.D.; Weaver, R.J.; Stewart, K.N.; Brown, P.; Hawksworth, G.M. Cisplatin nephrotoxicity is mediated by gamma glutamyltranspeptidase, not via a C-S lyase governed biotransformation pathway (2008), Toxicology, 249, 184-193.
[Tiwary 2010] Tiwary, E.; Gupta, R. Improved catalytic efficiency of a monomeric gamma-glutamyl transpeptidase from Bacillus licheniformis in presence of subtilisin (2010), Biotechnol. Lett., 32, 1137-1141.
[Chang 2010] Chang, H.P.; Liang, W.C.; Lyu, R.C.; Chi, M.C.; Wang, T.F.; Su, K.L.; Hung, H.C.; Lin, L.L. Effects of C-terminal truncation on autocatalytic processing of Bacillus licheniformis gamma-glutamyl transpeptidase (2010), Biochemistry, 75, 919-929.
[Bindal 2017] Bindal, S.; Sharma, S.; Singh, T.P.; Gupta, R. Evolving transpeptidase and hydrolytic variants of gamma-glutamyl transpeptidase from Bacillus licheniformis by targeted mutations of conserved residue Arg109 and their biotechnological relevance (2017), J. Biotechnol., 249, 82-90 .
[Nishihara 2016] Nishihara, T.; Yoshihara, H.; Nonaka, H.; Takakusagi, Y.; Hyodo, F.; Ichikawa, K.; Can, E.; Bastiaansen, J.; Takado, Y.; Comment, A.; Sando, S. Direct monitoring of gamma-glutamyl transpeptidase activity in vivo using a hyperpolarized 13C-labeled molecular probe (2016), Angew. Chem. Int. Ed. Engl., 55, 10626-10629 .
[Chi 2017] Chi, M.; Lo, H.; Lin, M.; Chen, Y.; Lin, L.; Wang, T. Application of Bacillus licheniformis gamma-glutamyltranspeptidase to the biocatalytic synthesis of gamma-glutamyl-phenylalanine (2017), Biocatal. Agricult. Biotechnol., 10, 278-284 .
[Chi 2019] Chi, M.; Lin, M.; Huang, Y.; Chen, Y.; Wang, T.; Lin, L. Enzymatic synthesis of L-theanine from L-glutamine and ethylamine by Bacillus licheniformis gamma-glutamyltranspeptidase and its mutants specialized in transpeptidase activity (2019), Biocatal. Agricult. Biotechnol., 22, 101393 .
[Lee 2018] Lee, Y.; Chi, M.; Lin, M.; Chen, Y.; Lin, L.; Wang, T. Biocatalytic synthesis of gamma-glutamyl-L-leucine, a Kokumi-imparting dipeptide, by Bacillus licheniformis gamma-glutamyltranspeptidase (2018), Food Biotechnol., 32, 130-147 .
[Lin 2016] Lin, M.; Chi, M.; Chen, Y.; Wang, T.; Lo, H.; Lin, L. Site-directed mutagenesis of a conserved Asn450 residue of Bacillus licheniformis gamma-glutamyltranspeptidase (2016), Int. J. Biol. Macromol., 91, 416-425 .
[Bindal 2016] Bindal, S.; Gupta, R. Thermo- and salt-tolerant chitosan cross-linked gamma-glutamyl transpeptidase from Bacillus licheniformis ER15 (2016), Int. J. Biol. Macromol., 91, 544-553 .
[Lee 2017] Lee, J.; Lee, J.; Nam, G.; Son, B.; Jang, M.; Lee, S.; Hurh, B.; Kim, T. Heterologous expression and enzymatic characterization of gamma-glutamyltranspeptidase from Bacillus amyloliquefaciens (2017), J. Microbiol., 55, 147-152 .
[Saini 2021] Saini, M.; Kashyap, A.; Bindal, S.; Saini, K.; Gupta, R. Bacterial gamma-glutamyl transpeptidase, an emerging biocatalyst insights into structure-function relationship and its biotechnological applications (2021), Front. Microbiol., 12, 641251.